Transcriptome profiling of colorectal tumors from patients with sepsis reveals an ethnic basis for viral infection risk and sepsis progression
Transcriptome profiling of colorectal tumors from patients with sepsis reveals an ethnic basis for viral infection risk and sepsis progression. Natalija Glibetic, et al. Sci Rep. 2022;12:20646. PMC9709755, F3

Differentially expressed genes between Native Hawaiians and Japanese reveal Early Response Sepsis (ERS) genes involved in viral infection. Network of top canonical pathways EIF2, mTOR, ILK and VEGF and interactions between associated genes identified by IPA. CP canonical pathway.

Automatic matches of the figure's words to Homo sapiens gene names (unchecked): PRKAG2, RPTOR, PPP2R5D, PPP2R5C, EIF3E, RHOV, RPS24, RHOG, MYH4, MYH6, RPS16, MTOR, CP, MAPK3, IRS2, RND2, EIF4G3, RPS26, VEGFB, ATF4, CREBBP, PPP2R2B, ILK, PARVA, MYH7, GSK3B, RPL9, CASP3, ITGB3, MAP2K6, RPL23, ACTG2, RPL38, VCL, ITGB6, RPL12, RPL6, NFKB2, RPL13A, RPLP2, RPL7A, RPL26, SHC1, RPL21, ACTA2
Automatic matches of the figure's words to Mus musculus gene names (unchecked): Prkag2, Rptor, Ppp2r5d, Ppp2r5c, Eif3e, Rhov, Rps24, Rhog, Myh4, Myh6, Rps16, Mtor, Cp, Mapk3, Irs2, Rnd2, Eif4g3, Rps26, Vegfb, Atf4, Crebbp, Ppp2r2b, Ilk, Parva, Myh7, Gsk3b, Rpl9, Casp3, Itgb3, Map2k6, Rpl23, Actg2, Rpl38, Vcl, Itgb6, Rpl12, Rpl6, Eif2s1, Nfkb2, Rpl13a, Rplp2, Rpl7a, Rpl26, Shc1, Rpl21, Acta2
